Synthesis of pyrophosphates in the cytosol

Organism: Homo sapiens
Source: Reactome R-HSA-1855167; GO: inositol phosphate metabolic process (GO:0043647)

Inositol phosphates such as IP4, IP5 and IP6 are converted to an even wider variety of IPs including the di- and triphospho inositol phosphates, also known as pyrophosphates (Irvine & Schell 2001, Alcazar-Romain & Wente 2008, York 2006, Monserrate and York 2010, Ho et al. 2002, Saiardi et al. 2001, Draskovic et al. 2008, Choi et al. 2007, Caffrey et al. 2000, Leslie et al. 2002).
PMID: 11331907, 17943301, 11909533, 10777568, 16781889, 17702752, 20359876, 11502751, 12121577, 18355727

Part of: Inositol phosphate metabolism

Steps in order, forming a cycle whose starting point here is arbitrary:

Step 1. PP-IP4 is dephosphorylated to I(1,3,4,5,6)P5 by NUDT4 in the cytosol
Equation: PP-IP4 + H2O → Pi + I(1,3,4,5,6)P5
Location: cytosol
Catalysed by: NUDT4:Mg2+/Mn2+, inositol diphosphate tetrakisphosphate diphosphatase activity (EC 3.6.1.52)
Diphosphoinositol polyphosphate phosphohydrolase 2, also known as nucleoside diphosphate-linked moiety X motif 4 (NUDT4), dephosphorylates diphospho- tetrakisphosphate (PP-IP4) to inositol 1,3,4,5,6-pentakisphosphate (I(1,3,4,5,6)P5). The products made are: inositol 5-diphospho-1,3,4,6-tetrakisphosphate (5-PP-IP4); inositol 1-diphospho-3,4,5,6-tetrakisphosphate (1-PP-IP4); and inositol 3-diphospho-1,4,5,6-tetrakisphosphate (3-PP-IP4).
The following lists the above protein with its corresponding literature references: NUDT4 (Saiardi et al. 2001, Saiardi et al. 2000).
Where:
  PP-IP4 = any of 1-PP-IP4, 3-PP-IP4, 5-PP-IP4
  1-PP-IP4 = 1-diphospho-1D-myo-inositol 3,4,5,6-tetrakisphosphate
  3-PP-IP4 = 3-diphospho-1D-myo-inositol 1,4,5,6-tetrakisphosphate
  5-PP-IP4 = 5-diphospho-myo-inositol 1,3,4,6-tetrakisphosphate
  I(1,3,4,5,6)P5 = myo-inositol 1,3,4,5,6-pentakisphosphate(10-)
  NUDT4:Mg2+/Mn2+ = complex of NUDT4, 3 Mg2+/Mn2+
  Mg2+/Mn2+ = any of Mg2+, Mn2+
PMID: 10827188, 11502751
Follows, from another pathway: 5-PP-IP4 transports from the nucleus to the cytosol (in IPs transport between nucleus and cytosol)
Followed by: step 4, step 5, step 2
Leads on, in another pathway, to: I(1,3,4,5,6)P5 transports from the cytosol to the ER lumen (in IPs transport between cytosol and ER lumen)

Step 2. I(1,3,4,5,6)P5 is dephosphorylated to I(3,4,5,6)P4 by ITPK1 in the cytosol
Equation: I(1,3,4,5,6)P5 + H2O → I(3,4,5,6)P4 + Pi
Location: cytosol
Catalysed by: ITPK1:Mg2+, inositol-1,3,4,5,6-pentakisphosphate 1-phosphatase activity (EC 3.1.3)
Inositol-tetrakisphosphate 1-kinase (ITPK1) dephosphorylates inositol 1,3,4,5,6-pentakisphosphate (I(1,3,4,5,6)P5) to inositol 3,4,5,6-tetrakisphosphate (I(3,4,5,6)P4) (Ho et al. 2002).
Where:
  I(3,4,5,6)P4 = 1D-myo-inositol 3,4,5,6-tetrakisphosphate(8-)
  ITPK1:Mg2+ = complex of ITPK1, 2 Mg2+
PMID: 11909533
Follows, from another pathway: I(1,3,4,5,6)P5 transports from the nucleus to the cytosol (in IPs transport between nucleus and cytosol); I(1,3,4,5,6)P5 transports from the ER lumen to the cytosol (in IPs transport between ER lumen and cytosol)
Followed by: step 3

Step 3. I(3,4,5,6)P4 is phosphorylated to I(1,3,4,5,6)P5 by ITPK1 in the cytosol
Equation: I(3,4,5,6)P4 + ATP → ADP + I(1,3,4,5,6)P5
Location: cytosol
Catalysed by: ITPK1:Mg2+, inositol-3,4,5,6-tetrakisphosphate 1-kinase activity (EC 2.7.1.134)
Inositoltetrakisphosphate 1-kinase (ITPK1) phosphorylates inositol 3,4,5,6-tetrakisphosphate (I(3,4,5,6)P4) to inositol 1,3,4,5,6-pentakisphosphate (I(1,3,4,5,6)P5) (Yang & Shears 2000).
PMID: 11042108
Followed by: step 4, step 5, step 2
Leads on, in another pathway, to: MLKL binds IP4, IP5 and IP6 (in Regulation of necroptotic cell death); I(1,3,4,5,6)P5 transports from the cytosol to the ER lumen (in IPs transport between cytosol and ER lumen)

Step 4. I(1,3,4,5,6)P5 is phosphorylated to 5-PP-IP4 by IP6K1/3 in the cytosol
Equation: I(1,3,4,5,6)P5 + ATP → ADP + 5-PP-IP4
Location: cytosol
Catalysed by: IP6K1/3, inositol-1,3,4,5,6-pentakisphosphate kinase activity (EC 2.7.4.21)
Inositol hexakisphosphate kinase 1 (IP6K1) and 3 (IP6K3) phosphorylate inositol 1,3,4,5,6-pentakisphosphate (I(1,3,4,5,6)P5) to inositol 5-diphospho-(1,3,4,6)-tetrakisphosphate (5-PP-IP4) (Saiardi et al. 2001, Saiardi et al. 2000, Draskovic et al. 2008).
Where:
  IP6K1/3 = any of IP6K1, IP6K3
PMID: 10827188, 11502751, 18355727
Follows, from another pathway: I(1,3,4,5,6)P5 transports from the nucleus to the cytosol (in IPs transport between nucleus and cytosol); I(1,3,4,5,6)P5 transports from the ER lumen to the cytosol (in IPs transport between ER lumen and cytosol)
Followed by: step 15, step 1

Step 5. I(1,3,4,5,6)P5 is phosphorylated to IP6 by IPPK in the cytosol
Equation: I(1,3,4,5,6)P5 + ATP → ADP + IP6
Location: cytosol
Catalysed by: IPPK, inositol-1,3,4,5,6-pentakisphosphate 2-kinase activity (EC 2.7.1.158)
Inositolpentakisphosphate 2-kinase (IPPK), also known as IP52K, phosphorylates inositol 1,3,4,5,6-pentakisphosphate (I(1,3,4,5,6)P5) to inositol 1,2,3,4,5,6-hexakisphosphate (IP6) (Verbski et al. 2002, Brehm et al. 2007, Choi et al. 2007).
Where:
  IP6 = myo-inositol hexakisphosphate(12-)
PMID: 12084730, 17702752, 17705785
Follows, from another pathway: I(1,3,4,5,6)P5 transports from the nucleus to the cytosol (in IPs transport between nucleus and cytosol); I(1,3,4,5,6)P5 transports from the ER lumen to the cytosol (in IPs transport between ER lumen and cytosol)
Followed by: step 6, step 10
Leads on, in another pathway, to: IP6 transports from the cytosol to the nucleus (in IP6 and IP7 transport between cytosol and nucleus); IP6 transports from the cytosol to the ER lumen (in IPs transport between cytosol and ER lumen); MLKL binds IP4, IP5 and IP6 (in Regulation of necroptotic cell death)

Step 6. IP6 is phosphorylated to 1-PP-IP5 by PPIP5K1/2 in the cytosol
Equation: IP6 + ATP → ADP + 1-PP-IP5
Location: cytosol
Catalysed by: PPIP5K1/2, inositol hexakisphosphate kinase activity
Inositol hexakisphosphate and diphosphoinositol-pentakisphosphate kinase 1/2 (PPIP5K1) and 2 (PPIP5K2) phosphorylate inositol 1,2,3,4,5,6-hexakisphosphate (IP6) to inositol 1-diphospho-2,3,4,5,6-pentakisphosphate (1-PP-IP5)) (Fridy et al. 2007, Mulugu et al. 2007, Choi et al. 2007, Lin et al. 2009; Wang et al. 2011).
Where:
  1-PP-IP5 = 1-diphospho-1D-myo-inositol 2,3,4,5,6-pentakisphosphate(13-)
  PPIP5K1/2 = any of PPIP5K1, PPIP5K2
PMID: 17412958, 17702752, 22119861, 17690096, 18981179
Followed by: step 13, step 7
Leads on, in another pathway, to: 1/3-PP-IP5 transports from the cytosol to the nucleus (in IP6 and IP7 transport between cytosol and nucleus)

Step 7. 1-PP-IP5 is phosphorylated to 1,5-(PP)2-IP4 by IP6K1/3 in the cytosol
Equation: 1-PP-IP5 + ATP → ADP + 1,5-(PP)2-IP4
Location: cytosol
Catalysed by: IP6K1/3, diphosphoinositol pentakisphosphate kinase activity
Inositol hexakisphosphate kinase 1 (IP6K1) and 3 (IP6K3) phosphorylate 1-diphospho-2,3,4,5,6-pentakisphosphate (1-PP-IP5) to form inositol 1,5-bisdiphospho-2,3,4,6-tetrakisphosphate (1,5-(PP)2-IP4) (Saiardi et al. 2001, Mulugu et al. 2007).
Where:
  1,5-(PP)2-IP4 = 1,5-bis(diphospho)-1D-myo-inositol 2,3,4,6-tetrakisphosphate(13-)
PMID: 17412958, 11502751
Followed by: step 12, step 8

Step 8. (PP)2-IP4 is dephosphorylated to 5-PP-IP5 by NUDT(1) in the cytosol
Equation: (PP)2-IP4 + H2O → 5-PP-IP5 + Pi
Location: cytosol
Catalysed by: DIPP, inositol bisdiphosphate tetrakisphosphate diphosphatase activity (EC 3.6.1.52)
Diphosphoinositol polyphosphate phosphohydrolases (DIPP), also known as nucleoside diphosphate-linked moiety X motif (NUDT) proteins, dephosphorylate inositol bisdiphospho-tetrakisphosphate ((PP)2-IP4) to inositol 5-diphospho-1,2,3,4,6-pentakisphosphate (5-PP-IP5). The NUDT proteins involved are: nucleoside diphosphate-linked moiety X motif 3 (NUDT3), 4 (NUDT4), 10 (NUDT10), and 11 (NUDT11). The reactants consumed are: inositol 1,5-bisdiphospho-2,3,4,6-tetrakisphosphate (1,5-(PP)2-IP4) and inositol 3,5-bisdiphospho-1,2,4,6-tetrakisphosphate (3,5-(PP)2-IP4).
The following lists the above proteins with their corresponding literature references: NUDT3 (Safrany et al. 1999, Safrany et al. 1998, Yang et al. 1999, Caffrey et al. 2000), NUDT4 (Caffrey et al. 2000), NUDT10 (Leslie et al. 2002, Hidaka et al. 2002) and NUDT11 (Leslie et al. 2002, Hidaka et al. 2002).
Where:
  (PP)2-IP4 = any of 1,5-(PP)2-IP4, 3,5-(PP)2-IP4
  3,5-(PP)2-IP4 = 3,5-bis(diphospho)-1D-myo-inositol 1,2,4,6-tetrakisphosphate(13-)
  5-PP-IP5 = 5-diphospho-1D-myo-inositol pentakisphosphate(13-)
  DIPP = any of NUDT3:Mg2+, NUDT4:Mg2+/Mn2+, NUDT10:Mg2+/Mn2+, NUDT11:Mg2+/Mn2+
  NUDT3:Mg2+ = complex of NUDT3, 3 Mg2+
  NUDT10:Mg2+/Mn2+ = complex of NUDT10, 3 Mg2+/Mn2+
  NUDT11:Mg2+/Mn2+ = complex of NUDT11, 3 Mg2+/Mn2+
PMID: 12105228, 10419486, 10777568, 9822604, 12121577, 10585413
Follows, from another pathway: (PP)2-IP4 transports from the nucleus to the cytosol (in IPs transport between nucleus and cytosol)
Followed by: step 11, step 9, step 14

Step 9. 5-PP-IP5 is dephosphorylated to IP6 by NUDT(1) in the cytosol
Equation: 5-PP-IP5 + H2O → IP6 + Pi
Location: cytosol
Catalysed by: DIPP, inositol diphosphate pentakisphosphate diphosphatase activity (EC 3.6.1.52)
Diphosphoinositol polyphosphate phosphohydrolases (DIPP), also known as nucleoside diphosphate-linked moiety X motif (NUDT) proteins, dephosphorylate inositol 5-diphospho-1,2,3,4,6-pentakisphosphate (5-PP-IP5) to inositol 1,2,3,4,5,6-hexakisphosphate (IP6). The NUDT proteins involved are: nucleoside diphosphate-linked moiety X motif 3 (NUDT3), 4 (NUDT4), 10 (NUDT10), and 11 (NUDT11).
The following lists the above proteins with their corresponding literature references: NUDT3 (Safrany et al. 1999, Safrany et al. 1998, Yang et al. 1999, Caffrey et al. 2000), NUDT4 (Caffrey et al. 2000), NUDT10 (Leslie et al. 2002, Hidaka et al. 2002) and NUDT11 (Leslie et al. 2002, Hidaka et al. 2002).
PMID: 12105228, 10419486, 10777568, 12121577, 9822604, 10585413
Follows, from another pathway: 5-PP-IP5 transports from the nucleus to the cytosol (in IPs transport between nucleus and cytosol)
Followed by: step 6, step 10
Leads on, in another pathway, to: IP6 transports from the cytosol to the nucleus (in IP6 and IP7 transport between cytosol and nucleus); IP6 transports from the cytosol to the ER lumen (in IPs transport between cytosol and ER lumen)

Step 10. IP6 is phosphorylated to 5-PP-IP5 by IP6K1/3 in the cytosol
Equation: IP6 + ATP → ADP + 5-PP-IP5
Location: cytosol
Catalysed by: IP6K1/3, inositol hexakisphosphate kinase activity
Inositol hexakisphosphate kinase 1 (IP6K1) and 3 (IP6K3) phosphorylate inositol 1,2,3,4,5,6-hexakisphosphate (IP6) to inositol 5-diphospho-1,2,3,4,6-pentakisphosphate (5-PP-IP5).
The following lists the above proteins with their corresponding literature references: IP6K1 (Saiardi et al. 2001, Mulugu et al. 2007, Draskovic et al. 2008; Lin et al. 2009) and IP6K3 (Saiardi et al. 2001, Draskovic et al. 2008).
PMID: 17412958, 11502751, 18355727, 18981179
Followed by: step 11, step 9, step 14

Step 11. 5-PP-IP5 is phosphorylated to 1,5-(PP)2-IP4 by PPIP5K1/2 in the cytosol
Equation: 5-PP-IP5 + ATP → ADP + 1,5-(PP)2-IP4
Location: cytosol
Catalysed by: PPIP5K1/2, diphosphoinositol pentakisphosphate kinase activity
Inositol hexakisphosphate and diphosphoinositol-pentakisphosphate kinase 1/2 (PPIP5K1) and 2 (PPIP5K2) phosphorylate inositol 5-diphospho-1,2,3,4,6-pentakisphosphate (5-PP-IP5) to inositol 1,5-bisdiphospho-2,3,4,6-tetrakisphosphate (1,5-(PP)2-IP4) (Fridy et al. 2007, Mulugu et al. 2007, Choi et al. 2007, Lin et al. 2009).
PMID: 17412958, 17702752, 17690096, 18981179
Follows, from another pathway: 5-PP-IP5 transports from the nucleus to the cytosol (in IPs transport between nucleus and cytosol)
Followed by: step 12, step 8

Step 12. (PP)2-IP4 is dephosphorylated to 1/3-PP-IP5 by NUDT(1) in the cytosol
Equation: (PP)2-IP4 + H2O → 1/3-PP-IP5 + Pi
Location: cytosol
Catalysed by: DIPP, inositol bisdiphosphate tetrakisphosphate diphosphatase activity (EC 3.6.1.52)
Diphosphoinositol polyphosphate phosphohydrolases (DIPP), also known as nucleoside diphosphate-linked moiety X motif (NUDT) proteins, dephosphorylate inositol bisdiphospho-tetrakisphosphate ((PP)2-IP4) to inositol diphospho-pentakisphosphate (PP-IP5). The NUDT proteins involved are: nucleoside diphosphate-linked moiety X motif 3 (NUDT3), 4 (NUDT4), 10 (NUDT10), and 11 (NUDT11). The reactants consumed are: inositol 1,5-bisdiphospho-2,3,4,6-tetrakisphosphate (1,5-(PP)2-IP4) and inositol 3,5-bisdiphospho-1,2,4,6-tetrakisphosphate (3,5-(PP)2-IP4). The products made are: inositol 1-diphospho-2,3,4,5,6-pentakisphosphate (1-PP-IP5) and 3-diphospho-1,2,4,5,6-pentakisphosphate (3-PP-IP5).
The following lists the above proteins with their corresponding literature references: NUDT3 (Safrany et al. 1999, Safrany et al. 1998, Yang et al. 1999, Caffrey et al. 2000), NUDT4 (Caffrey et al. 2000), NUDT10 (Leslie et al. 2002, Hidaka et al. 2002) and NUDT11 (Leslie et al. 2002, Hidaka et al. 2002).
Where:
  1/3-PP-IP5 = any of 1-PP-IP5, 3-PP-IP5
  3-PP-IP5 = 3-diphospho-1D-myo-inositol 1,2,4,5,6-pentakisphosphate(13-)
PMID: 12105228, 10419486, 10777568, 9822604, 12121577, 10585413
Follows, from another pathway: (PP)2-IP4 transports from the nucleus to the cytosol (in IPs transport between nucleus and cytosol)
Followed by: step 13, step 7
Leads on, in another pathway, to: 1/3-PP-IP5 transports from the cytosol to the nucleus (in IP6 and IP7 transport between cytosol and nucleus)

Step 13. 1/3 PP-IP5 is dephosphorylated to IP6 by NUDT(1) in the cytosol
Equation: 1/3-PP-IP5 + H2O → IP6 + Pi
Location: cytosol
Catalysed by: DIPP, inositol diphosphate pentakisphosphate diphosphatase activity (EC 3.6.1.52)
Diphosphoinositol polyphosphate phosphohydrolases, also known as nucleoside diphosphate-linked moiety X motif (NUDT) proteins, dephosphorylate inositol diphospho-pentakisphosphate (PP-IP5) to inositol 1,2,3,4,5,6-hexakisphosphate (IP6). The NUDT proteins involved are: nucleoside diphosphate-linked moiety X motif 3 (NUDT3), 4 (NUDT4), 10 (NUDT10), and 11 (NUDT11). The reactants consumed are: inositol 1-diphospho-2,3,4,5,6-pentakisphosphate (1-PP-IP5) and 3-diphospho-1,2,4,5,6-pentakisphosphate (3-PP-IP5).
The following lists the above proteins with their corresponding literature references: NUDT3 (Safrany et al. 1999, Safrany et al. 1998, Yang et al. 1999, Caffrey et al. 2000), NUDT4 (Caffrey et al. 2000), NUDT10 (Leslie et al. 2002, Hidaka et al. 2002) and NUDT11 (Leslie et al. 2002, Hidaka et al. 2002).
PMID: 12105228, 10419486, 10777568, 12121577, 9822604, 10585413
Followed by: step 6, step 10
Leads on, in another pathway, to: IP6 transports from the cytosol to the nucleus (in IP6 and IP7 transport between cytosol and nucleus); IP6 transports from the cytosol to the ER lumen (in IPs transport between cytosol and ER lumen)

Step 14. 5-PP-IP5 is phosphorylated to 5-PPP-IP5 by IP6K1/3 in the cytosol
Equation: 5-PP-IP5 + ATP → 5-PPP-IP5 + ADP
Location: cytosol
Catalysed by: IP6K1/3, inositol 5-diphosphate pentakisphosphate 5-kinase activity (EC 2.7.1)
Inositol hexakisphosphate kinase 1 (IP6K1) and 3 (IP6K3) phosphorylate inositol 5-diphospho-1,2,3,4,6-pentakisphosphate (5-PP-IP5) to inositol 5-triphospho- 1,2,3,4,6-pentakisphosphate (5-PPP-IP5).
The following lists the above proteins with their corresponding literature references: IP6K1 (Saiardi et al. 2001, Draskovic et al. 2008) and IP6K3 (Saiardi et al. 2001, Draskovic et al. 2008).
Where:
  5-PPP-IP5 = 5-triphospho-1D-myo-inositol 1,2,3,4,6-pentakisphosphate
PMID: 11502751, 18355727
Follows, from another pathway: 5-PP-IP5 transports from the nucleus to the cytosol (in IPs transport between nucleus and cytosol)

Step 15. 1-PP-IP4 is phosphorylated to 1,5-(PP)2-IP3 by IP6K1/3 in the cytosol
Equation: 1-PP-IP4 + ATP → ADP + 1,5-(PP)2-IP3
Location: cytosol
Catalysed by: IP6K1/3, diphosphoinositol tetrakisphosphate kinase activity (EC 2.7.1)
Inositol hexakisphosphate kinase 1 (IP6K1) and 3 (IP6K3) phosphorylate inositol 1-diphospho-3,4,5,6-tetrakisphosphate (1-PP-IP4) to form inositol 1,5-bisdiphospho-3,4,6-trisphosphate (1,5-(PP)2-IP3) (Saiardi et al. 2001, Saiardi et al. 2000, Draskovic et al. 2008).
Where:
  1,5-(PP)2-IP3 = 1,5-bis(diphospho)-1D-myo-inositol 3,4,6-trisphosphate
PMID: 10827188, 11502751, 18355727
Follows, from another pathway: 5-PP-IP4 transports from the nucleus to the cytosol (in IPs transport between nucleus and cytosol)

Participating genes (10): IP6K1, IP6K3, IPPK, ITPK1, NUDT10, NUDT11, NUDT3, NUDT4, PPIP5K1, PPIP5K2